UIP5 (SGD:S000001752)
Organism: Saccharomyces cerevisiae S288C
Type: Gene Ontology causal activity model

Annotated activities:
- UIP5 has no recorded biological process [no data found: GO_REF:0000015]
- UIP5 has no recorded molecular function [no data found: GO_REF:0000015]
Other statements:
- UIP5 (located in fungal-type vacuole) [high throughput direct assay: PMID 26928762]
- UIP5 (located in nuclear envelope) [direct assay: PMID 11056382]